Category: Anaplastic carcinoma
Organism: Homo sapiens
Source: DisGeNet, disease

Members (163):
ABCB1, ACKR3, ACSL1, ACTB, ACTG1, ACTN4, ADCY5, ALCAM, ANGPTL4, ANXA1, ANXA4, AQP1, ATP7B, BASP1, BCL2, BCL2L1, BRCA1, CAPZB, CASK, CCND1, CCNH, CDC42, CDH1, CDK4, CDS1, CNN3, COL5A1, CORO1A, CSF2, CSF3, CSN2, CSN3, DBI, DES, DNMT1, DNMT3B, DUSP6, EEF1A1, EFEMP1, EGFR, EIF5A, ENO1, EPCAM, EPHX1, ESR1, ESR2, EZR, FABP4, FHIT, FN1
FURIN, G0S2, GATA3, GATM, GDA, GGT1, GLYCAM1, GNAI2, GSS, GSTP1, GSTT1, H3-3A, HBA2, HIF1A, HNRNPA1, HRAS, ID3, ID4, IL6ST, INSIG1, KITLG, KRAS, KRT5, KRT71, KYAT1, LGALS7B, LIN7A, LPL, LSR, LY96, MDH2, MERTK, MET, MGP, MIF, MPZL1, MRC2, MYC, NDN, NSMF, OXT, PADI4, PDGFA, PEBP1, PGAM1, PGR, PHB1, PIK3R1, PKM, PLAUR
PLK2, PPARA, PRDX2, PRLR, PSMA4, PSME1, PTBP1, PTEN, PTGS1, PTGS2, PTN, RAN, RASA1, RASGRF2, RB1, RBP1, RBP4, RCN1, RHOA, RPL3, RPL6, RPS14, S100A6, S1PR1, SCARB1, SCD, SELENOP, SGK1, SLC12A2, SLC25A10, SNCG, SNRPD3, SOD2, SOX9, SPINT2, SRSF2, STAT3, STAT5A, STMN1, TF, TGFB1, TGFBR2, THRSP, TKT, TLE4, TLR4, TMEM37, TP53, TP53I3, TP63
TPM3, TRPS1, TSC22D1, TSHR, TUBB2B, TYMP, UBE2I, UCP2, URI1, VAMP8, VHL, XDH, YWHAZ